Organism: Escherichia coli K-12
EC: 2.7.1.167;2.7.7.70
Copies in the complex: 2

Reactions catalysed:
D-glycero-D-manno-heptose 7-phosphate + Adenosine triphosphate => D-glycero-β-D-manno-heptose 1,7-bisphosphate + Adenosine diphosphate + Hydrogen Ion
D-glycero-β-D-manno-heptose 1-phosphate + Adenosine triphosphate + Hydrogen Ion => ADP-D-Glycero-D-manno-heptose + diphosphate

Function:
HldE is a bifunctional protein with an N-terminal ribokinase superfamily domain and a C-terminal cytidylyltransferase superfamily domain; the two domains are genetically separable. Structural modelling of the ribokinase domain using E. coli ribokinase led to the identification of amino acid residues potentially essential for catalysis, and site-directed mutagenesis of potential ATP binding site residues resulted in a dominant negative mutant phenotype. HldE appears to function as a dimer in vivo. HldE is involved in ADP-heptose formation, catalyzing two steps in the pathway. A heptoseless mutant contains a transposon insertion in the hldE gene. hldE mutations were reported to result in increased expression of gabT and induction of mucoidy. (EcoCyc)

Enzyme or complex: fused heptose 7-phosphate kinase/heptose 1-phosphate adenyltransferase (rfaE, UniProt P76658)